# nr1d2b, nuclear receptor subfamily 1, group D, member 2b (Danio rerio)

Lipid-related gene in the LIPID MAPS Proteome Database (LMP011465). Gene ID 30271. UniProt Q6GMI3.

Synonyms: reverbb; reverbb2; zgc:92019
Similarity: Belongs to the nuclear hormone receptor family.
Similarity: Contains nuclear receptor DNA-binding domain.
GO function: sequence-specific DNA binding (IEA); sequence-specific DNA binding transcription factor activity (IEA); steroid hormone receptor activity (IEA); zinc ion binding (IEA)
GO process: transcription, DNA-templated (IEA)
GO component: nucleus (IEA)
Domains: Nuclear hormone receptor, ligand-binding; Nuclear hormone receptor, ligand-binding, core; Steroid hormone receptor; Zinc finger, NHR/GATA-type; Zinc finger, nuclear hormone receptor-type